10-(4'-(N-diethylamino)butyl)-2-chlorophenoxazine
Homo sapiens, Comparative Toxicogenomics Database, MeSH C553100

10-(4'-(N-diethylamino)butyl)-2-chlorophenoxazine affects the localization of protein:
- TFEB (PMID 28366621)

Interactions in context:
- 10-(4'-(N-diethylamino)butyl)-2-chlorophenoxazine inhibits the reaction [Tetradecanoylphorbol Acetate results in increased expression of GP1BA protein] (PMID 20523355)
- 10-(4'-(N-diethylamino)butyl)-2-chlorophenoxazine inhibits the reaction [THPO protein results in increased expression of GP1BA protein] (PMID 20523355)
- 10-(4'-(N-diethylamino)butyl)-2-chlorophenoxazine inhibits the reaction [Tetradecanoylphorbol Acetate results in decreased expression of GYPA protein] (PMID 20523355)
- 10-(4'-(N-diethylamino)butyl)-2-chlorophenoxazine inhibits the reaction [Tetradecanoylphorbol Acetate results in increased expression of ITGA2B protein] (PMID 20523355)
- 10-(4'-(N-diethylamino)butyl)-2-chlorophenoxazine inhibits the reaction [THPO protein results in increased expression of ITGA2B protein] (PMID 20523355)
- 10-(4'-(N-diethylamino)butyl)-2-chlorophenoxazine inhibits the reaction [Tetradecanoylphorbol Acetate results in increased expression of ITGB3 protein] (PMID 20523355)
- 10-(4'-(N-diethylamino)butyl)-2-chlorophenoxazine inhibits the reaction [THPO protein results in increased expression of ITGB3 protein] (PMID 20523355)

Effects on cell and tissue processes:
- [10-(4'-(N-diethylamino)butyl)-2-chlorophenoxazine co-treated with Tetradecanoylphorbol Acetate] results in increased positive regulation of apoptotic process, in Erythroblasts, Cell Line, Tumor (PMID 20523355)
- 10-(4'-(N-diethylamino)butyl)-2-chlorophenoxazine inhibits the reaction [THPO protein results in increased positive regulation of megakaryocyte differentiation], in Hematopoietic Stem Cells, Cells, Cultured (PMID 20523355)
